Kinetic measurements of one enzymatic reaction
Rattus norvegicus: glutamine---pyruvate transaminase (EC 2.6.1.15).
  forward direction; rate law Michaelis-Menten; pH 8.4, 37 °C; Km(L-Glutamate methylester) 0.0044 M, concentration(2-Oxoglutaramate) 0.08 M, concentration(L-Glutamate methylester) 0 to 0.02 M, Vmax 1.944e-05 mol s^-1 g^-1

Reaction: 2-Oxoglutaramate + L-Glutamate methylester <-> L-Glutamine + 5-Methoxy-4,5-dioxopentanoate (SABIO-RK)